Triacylglycerol (TAG) lipolysis in Drosophila: biochemistry and main regulatory pathways
Triacylglycerol Metabolism in Drosophila melanogaster. Christoph Heier, et al. Genetics. 2018 Dec;210(4):1163-1184. PMC6283168, F3

Triacylglycerol (TAG) lipolysis in Drosophila: biochemistry and main regulatory pathways. Mobilization of lipid droplet (LD) fat stores in adipocytes requires TAG hydrolysis by Bmm and Hsl [possibly also by PAPLA1 (Phosphatidic Acid Phospholipase A1)] to fatty acids (FAs) and diacylglycerol (DAG), which become exported to peripheral tissues, or are subjected to further lipolytic cleavage (possibly by Hsl) to release glycerol (G) and FAs. The latter can be catabolized via β-oxidation after activation to FA-CoA by Pdgy. LD coat proteins Plin1 and Plin2 restrict Bmm activity. Plin1 phosphorylation by protein kinase A (Pka) may also promote adipokinetic hormone (Akh)-stimulated TAG mobilization by facilitating the activity of Hsl and/or other currently unknown lipases. Transcription of bmm is under antagonistic control of the Akh pathway during fasting and under the insulin signaling pathway during feeding conditions. Insulin signaling operates via activation of Akt, which represses bmm expression by promoting phosphorylation and cytoplasmic retention of the transcription factor Foxo. In parallel, Akt activates Sik3, which promotes the phosphorylation and cytoplasmic retention of the Foxo-activator HDAC4. Target of rapamycin (Tor) kinase, which is positively regulated by insulin signaling, represses bmm transcript levels by a currently unknown mechanism. The insulin and Akh pathways converge at Sik3, which is suppressed by Pka. Pka, in turn, depends on the cyclic AMP (cAMP) branch of Akh/AkhR (Akh receptor) signaling, which operates via Gs and adenylate cyclase (Ac). Lipolysis also involves the Ca2+ branch of AkhR activation (for details see legend and main text). Genetic data support the idea that proteins such as Cam relay the rise in intracellular Ca2+, resulting in bmm expression by unknown mechanisms. Proteins shown in faded green with gray lettering are based on homology-based activity predictions and await experimental validation. See main text for definitions of protein name abbreviations. Note the antagonistic action of the lipoanabolic insulin/Tor pathway (in magenta) under feeding vs. the lipocatabolic Akh pathway (in blue) under fasting conditions.

Candidate Homo sapiens genes, from OCR of the figure and alias matching: SIK3, PLIN1, HDAC4, PLIN2
